A pathway in Caenorhabditis elegans.

How the pathway is wired:
- Cholesterol is converted to 7-Dehydrocholesterol
- Cholesterol is converted to Cholestenone (dashed line)
- Cholesterol is converted to Dafachronic acid (dashed line)
- 7-Dehydrocholesterol is converted to Lathosterol
- 7-Dehydrocholesterol is converted to Δ7-Dafachronic Acid (dashed line)
- Lathosterol is converted to Lathosterone
- Lathosterone is converted to Δ7-Dafachronic Acid
- Δ7-Dafachronic Acid <=> Dafachronic acid
- Cholestenone is converted to Δ4-Dafachronic Acid
- Δ4-Dafachronic Acid <=> Δ7-Dafachronic Acid

Also drawn, without a connecting line: DAF-36; HSD-1; DHS-16; DAF-9; EMB-8

Members (5): daf-36, emb-8, daf-9, dhs-16, hsd-1

Compounds: Δ4-Dafachronic Acid (CHEBI:78686), Cholesterol (HMDB0000067), 7-Dehydrocholesterol (HMDB0000032), Lathosterol (HMDB0001170), Lathosterone (CHEBI:71550), Δ7-Dafachronic Acid (CHEBI:78699), Dafachronic acid (CHEBI:78701), Cholestenone (HMDB0000921)

Pathway name: Biosynthesis and regulation of nematode bile acids
Organism: Caenorhabditis elegans. WikiPathways WP2293.
Classified as: bile acid biosynthetic pathway

Synthesis of a number of bile acids, include three dafachronic acids (chebi:78698).

Literature for components:
- DHS-16: PMID 21749634, 16563875
References:
- Rottiers V et al. (2006) Hormonal control of C. elegans dauer formation and life span by a Rieske-like oxygenase. Dev Cell. PMID 16563875
- Wollam J et al. (2011) The Rieske oxygenase DAF-36 functions as a cholesterol 7-desaturase in steroidogenic pathways governing longevity. Aging Cell. PMID 21749634